RHEA:45376: N-(5Z,8Z,11Z,14Z-eicosatetraenoyl)-sphinganine + H2O = sphinganine + (5Z,8Z,11Z,14Z)-eicosatetraenoate

Left side:
- N-(5Z,8Z,11Z,14Z-eicosatetraenoyl)-sphinganine [N-arachidonoylsphinganine]: CHEBI:85206; formula C38H69NO3, charge 0; SMILES CCCCC/C=C\C/C=C\C/C=C\C/C=C\CCCC(=O)N[C@@H](CO)[C@H](O)CCCCCCCCCCCCCCC
- H2O [water]: CHEBI:15377; formula H2O, charge 0; SMILES O
Right side:
- sphinganine [sphinganine(1+)]: CHEBI:57817; formula C18H40NO2, charge 1; SMILES CCCCCCCCCCCCCCC[C@@H](O)[C@@H]([NH3+])CO
- (5Z,8Z,11Z,14Z)-eicosatetraenoate [arachidonate]: CHEBI:32395; formula C20H31O2, charge -1; SMILES CCCCC/C=C\C/C=C\C/C=C\C/C=C\CCCC(=O)[O-]
Reaction SMILES (left to right): CCCCC/C=C\C/C=C\C/C=C\C/C=C\CCCC(=O)N[C@@H](CO)[C@H](O)CCCCCCCCCCCCCCC.[H]O[H]>>CCCCCCCCCCCCCCC[C@@H](O)[C@@H]([NH3+])CO.CCCCC/C=C\C/C=C\C/C=C\C/C=C\CCCC(=O)[O-]
Status: approved, chemically balanced.
Specific form of: an N-acylsphinganine + H2O = sphinganine + a fatty acid (RHEA:33551)

Enzymes curated in Swiss-Prot (2 proteins, 2 organisms):
- Homo sapiens (Human): ACER3, Alkaline ceramidase 3 (Q9NUN7; physiological direction left-to-right; experimental; PMID:20068046)
- Mus musculus (Mouse): Acer3, Alkaline ceramidase 3 (Q9D099; physiological direction left-to-right; by similarity)

Literature: PMID:20068046
